Gpx4 (glutathione peroxidase 4)
Mus musculus, PhosphoSitePlus regulatory sites

Protein type: EC 1.11.1.12; Lipid Metabolism - arachidonic acid; Mitochondrial; Nuclear envelope; Other Amino Acids Metabolism - glutathione; Oxidoreductase
UniProt: O70325

Modified sites with a known effect (1):
- K117 acetylation: PGSNQEIkEFAAGYN | domain GSHPx | function: protein conformation; enzymatic activity, induced | note: K117 acetylation induces enzymatic activity which gives resistance to ferroptosis | PMID 37502961
